Pathway figure: HIV-1 infection stages, deregulated miRNAs, targeted hub genes, and principal enriched signaling pathways in macrophages
Paper: Harnessing miRNA dynamics in HIV-1-infected macrophages: Unveiling new targeted therapeutics using systems biology. R. Harshithkumar, et al. Comput Struct Biotechnol J. 2025;27(NA). PMC12124685, F11
Text mining of the figure suggests these Homo sapiens genes: MIR300, CD4, MTOR

Caption: Overview of HIV-1 infection stages, deregulated miRNAs, targeted hub genes, and principal enriched signaling pathways in macrophages. The figure illustrates the major stages of the HIV-1 replication cycle in macrophages: (1) Binding of HIV-1 to CD4 and CCR5 receptors, (2) Fusion of viral and host membranes, (3) Initiation of reverse transcription, (4) Completion of reverse transcription, (5) Uncoating of the viral capsid, (6) Integration of viral DNA into the host genome, (7) Translation of viral proteins, (8) Assembly and budding of new viral particles, and (9) Release and maturation of virions. Identified deregulated miRNAs following HIV-1 infection are shown, with upregulated miRNAs indicated in red, and downregulated miRNAs shown in green. Key hub genes targeted by these miRNAs are represented in three groups, comprising genes targeted by upregulated miRNAs (red box), genes targeted by downregulated miRNAs (green box), and genes targeted by both up- and downregulated miRNAs (brown box).The lower panel depicts the principal signaling pathways enriched among the miRNA targets, including the MAPK, PI3K-Akt, mTOR, NF-κB, and p53 signaling pathways, highlighting their major biological roles such as proliferation, apoptosis, immune regulation, cellular metabolism, and inflammation
